An enzyme

[Reaction]
* maltose = alpha,alpha-trehalose

[Reactions in KEGG]
* Maltose <=> Trehalose (R06218)
* Maltose <=> alpha,alpha-Trehalose (R01557)

[Substrates]
* maltose

[Products]
* alpha,alpha-trehalose

[Pathways]
* Starch and sucrose metabolism (map00500)
* Metabolic pathways (map01100)

The enzyme described above: maltose alpha-D-glucosyltransferase
EC 5.4.99.16
Class: Isomerases > Intramolecular transferases > Transferring other groups
Systematic name: maltose alpha-D-glucosylmutase
Also called: trehalose synthase; maltose glucosylmutase

[Orthologs]
* maltose alpha-D-glucosyltransferase / alpha-amylase (treS, K05343)

[History]
* EC 5.4.99.16 created 1999

[References]
* Nishimoto T et al. Existence of a novel enzyme converting maltose to trehalose. Biosci Biotechnol Biochem 59:2189-2190 (1995)
* Nishimoto T et al. Purification and properties of a novel enzyme, trehalose synthase, from Pimelobacter sp. R48. Biosci Biotechnol Biochem 60:640-4 (1996) PMID:8829531
